3-oxoadipate degradation in Acinetobacter baylyi ADP1
Subsystem of OptFlux repository model iAbaylyiV4, a genome-scale metabolic model of Acinetobacter baylyi ADP1. It holds 1 reaction and 5 genes.
The model file names no subsystems; reactions are grouped by the subsystem or pathway that their identifiers have in BiGG, VMH, KEGG or MetaCyc, so a group may be only a fragment of its pathway.

1. 3-oxoadipate coa-transferase
   succinyl-coa + 3-ketoadipate <=> 3-ketoadipyl-coa + succinate  (cytosol)
   Genes: ACIAD_RS07810 [ACIAD1695] and ACIAD_RS07815 [ACIAD1696] or ACIAD_RS06690 [ACIAD1448] and catJ [ACIAD1449] or ACIAD_RS07850 [ACIAD1704] and catJ [ACIAD1705]